MNXR130568: 3alpha-hydroxysteroid dehydrogenase (Re-specific)

Reaction: NADH (MNXM10) + 5alpha-dihydrodeoxycorticosterone (MNXM163690) = 5alpha-Pregnan-3alpha,21-diol-20-one (MNXM163689) + NAD(+) (MNXM8)
Not balanced or not checked.
Compounds:
- NADH (MNXM10; chebi:57945), C21H27N7O14P2, charge -2, SMILES NC(=O)C1=CN([C@@H]2O[C@H](COP(=O)([O-])OP(=O)([O-])OC[C@H]3O[C@@H](N4C=NC5=C4N=CN=C5N)[C@H](O)[C@@H]3O)[C@@H](O)[C@H]2O)C=CC1
- 5alpha-dihydrodeoxycorticosterone (MNXM163690; chebi:81468), C21H32O3, charge 0, SMILES C[C@]12CCC(=O)C[C@@H]1CC[C@@H]1[C@@H]2CC[C@]2(C)[C@@H](C(=O)CO)CC[C@@H]12
- 5alpha-Pregnan-3alpha,21-diol-20-one (MNXM163689; sabiorkM:26650)
- NAD(+) (MNXM8; chebi:57540), C21H26N7O14P2, charge -1, SMILES NC(=O)C1=CC=C[N+]([C@@H]2O[C@H](COP(=O)([O-])OP(=O)([O-])OC[C@H]3O[C@@H](N4C=NC5=C4N=CN=C5N)[C@H](O)[C@@H]3O)[C@@H](O)[C@H]2O)=C1
EC numbers: 1.1.1.213 (3alpha-hydroxysteroid dehydrogenase (Re-specific))

The same reaction in each source database:
- SABIO-RK 11521: NADH + H+ + 5alpha-Pregnane-21-ol-3,20-dione = NAD+ + 5alpha-Pregnan-3alpha,21-diol-20-one
